Valine Biosynthesis (PW000812)

Organism: Escherichia coli K-12 MG1655
Source: ECMDB

Reactions of these enzymes among the pathway's metabolites
1. 2 Pyruvic acid + Hydrogen Ion => Carbon dioxide + (S)-2-Acetolactate; enzyme: Acetolactate synthase isozyme 1 large subunit (ilvB), Acetolactate synthase isozyme 1 small subunit (ilvN), Acetolactate synthase isozyme 3 large subunit (ilvI), Acetolactate synthase isozyme 3 small subunit (ilvH)
2. (S)-2-Acetolactate + Hydrogen Ion + NADPH => NADP + (R)-2,3-Dihydroxy-isovalerate; enzyme: Ketol-acid reductoisomerase (ilvC)
3. (R)-2,3-Dihydroxy-isovalerate => Water + Isovaleric acid; enzyme: Dihydroxy-acid dehydratase (ilvD)
4. (R)-2,3-Dihydroxy-isovalerate + Hydrogen Ion + NADPH => NADP + (R) 2,3-Dihydroxy-3-methylvalerate; enzyme: Ketol-acid reductoisomerase (ilvC)

Proteins
Acetolactate synthase isozyme 1 large subunit (ilvB, b3671, P08142); Acetolactate synthase isozyme 1 small subunit (ilvN, b3670, P0ADF8); Acetolactate synthase isozyme 3 large subunit (ilvI, b0077, P00893); Acetolactate synthase isozyme 3 small subunit (ilvH, b0078, P00894); Branched-chain-amino-acid aminotransferase (ilvE, b3770, P0AB80); Dihydroxy-acid dehydratase (ilvD, b3771, P05791); Inner membrane protein ygaZ (ygaZ, b2682, P76630); Ketol-acid reductoisomerase (ilvC, b3774, P05793); Uncharacterized protein ygaH (ygaH, b2683, P43667)

Metabolites
(R) 2,3-Dihydroxy-3-methylvalerate; (R)-2,3-Dihydroxy-isovalerate; (S)-2-Acetolactate; Carbon dioxide; Hydrogen ion; Isovaleric acid; L-Glutamate; L-Valine; NADP; NADPH; Oxoglutaric acid; Pyruvic acid; Water